Cleft palate with cleft lip
Organism: Homo sapiens
Source: DisGeNet, disease

Members (9):
ARHGAP29, BMP4, CDH1, DLG1, DLX4, IRF6, MSX1, NECTIN1, TP63